L-histidine biosynthesis in Aeromonas hydrophila subsp. hydrophila (strain ATCC 7966 / DSM 30187 / BCRC 13018 / CCUG 14551 / JCM 1027 / KCTC 2358 / NCIMB 9240 / NCTC 8049)

Class: Amino-acid biosynthesis

Sub-pathway: L-histidine from 5-phospho-alpha-D-ribose 1-diphosphate
Step 1 of 9: ATP phosphoribosyltransferase, gene hisG (AHA_2196), UniProt A0KKB9, EC 2.4.2.17
  1-(5-phospho-beta-D-ribosyl)-ATP + diphosphate = 5-phospho-alpha-D-ribose 1-diphosphate + ATP [RHEA:18473]
  Cofactors: Mg(2+)
  Regulation: Feedback inhibited by histidine.
  Location: Cytoplasm
  Function: Catalyzes the condensation of ATP and 5-phosphoribose 1-diphosphate to form N'-(5'-phosphoribosyl)-ATP (PR-ATP). Has a crucial role in the pathway because the rate of histidine biosynthesis seems to be controlled primarily by regulation of HisG enzymatic activity.
  Evidence for the pathway: by sequence model
Step 4 of 9: 1-(5-phosphoribosyl)-5-[(5-phosphoribosylamino)methylideneamino] imidazole-4-carboxamide isomerase, gene hisA (AHA_2191), UniProt A0KKB4, EC 5.3.1.16
  1-(5-phospho-beta-D-ribosyl)-5-[(5-phospho-beta-D-ribosylamino)methylideneamino]imidazole-4-carboxamide = 5-[(5-phospho-1-deoxy-D-ribulos-1-ylimino)methylamino]-1-(5-phospho-beta-D-ribosyl)imidazole-4-carboxamide [RHEA:15469]
  Location: Cytoplasm
  Evidence for the pathway: by sequence model
Step 5 of 9: Imidazole glycerol phosphate synthase subunit HisF, gene hisF (AHA_2187), UniProt A0KKB0, EC 4.3.2.10
  5-[(5-phospho-1-deoxy-D-ribulos-1-ylimino)methylamino]-1-(5-phospho-beta-D-ribosyl)imidazole-4-carboxamide + L-glutamine = D-erythro-1-(imidazol-4-yl)glycerol 3-phosphate + 5-amino-1-(5-phospho-beta-D-ribosyl)imidazole-4-carboxamide + L-glutamate + H(+) [RHEA:24793]
  Location: Cytoplasm
  Evidence for the pathway: by sequence model
Step 7 of 9: Histidinol-phosphate aminotransferase, gene hisC (AHA_2194), UniProt A0KKB7, EC 2.6.1.9
  L-histidinol phosphate + 2-oxoglutarate = 3-(imidazol-4-yl)-2-oxopropyl phosphate + L-glutamate [RHEA:23744]
  Cofactors: pyridoxal 5'-phosphate
  Evidence for the pathway: by sequence model
